Pathway figure: RNA Sequencing of the Human Milk Fat Layer Transcriptome Reveals Distinct Gene Expression Profiles at Three Stages of Lactation
Paper: RNA Sequencing of the Human Milk Fat Layer Transcriptome Reveals Distinct Gene Expression Profiles at Three Stages of Lactation. Danielle G. Lemay, et al. PLoS One. 2013;8(7):e67531. PMC3702532, F8
Text mining of the figure suggests these Homo sapiens genes: GALK1, PGM1, NME2, UGP2, GALE, GALT, LALBA, CANT1
Text mining of the figure suggests these Mus musculus genes: Hk1, Galk1, Pgm1, Nme2, Ugp2, Gale, Galt, Lalba, Cant1

Caption: The rate of lactose synthesis is an important driver of milk production level. Panel A: Strong up-regulation of genes encoding lactose synthesis enzymes occurs between colostral and transitional stages; Panel B: UDP-Glucose production (PGM) is attenuated between transitional and mature stages. Notably, this occurs while LALBA continues to increase in expression. Panels A-B: Gene symbols are detailed in . Color denotes change in gene expression from colostrum to transitional (Panel A) or transitional to mature (Panel B): red = significant increase; green = significant decrease; and yellow = no significant change in gene express levels between stages. Differences with p<0.05 after adjustment for multiple hypothesis testing (method = “BH”) were deemed statistically significant. Footnotes: * more than one member of this gene family is expressed >0.5 FPKM; – Alternate pathway for producing UDP-Galactose; SLC–?, specific family member that translocates D-Galactose is not known.
